2-Hydroxyiminostilbene
KEGG compound C16604

## Properties
* Formula: C14H11NO
* Exact mass: 209.0841
* Mol weight: 209.24

## Reactions
* 2-Hydroxycarbamazepine <=> 2-Hydroxyiminostilbene (R08318, EC 1.14.14.-)
* 2-Hydroxyiminostilbene <=> 2H-Dibenz[b,f]azepin-2-one (R08319)

## Pathways
* Drug metabolism - cytochrome P450 (map00982)

## Classification
* Lipids > PK  Polyketides > PK13 Aromatic polyketides > PK1309 Diphenyl ethers, biphenyls, dibenzyls and stilbenes

## Cross-references
* PubChem: 51090930
* LIPIDMAPS: LMPK13090031
* NIKKAJI: J1.051.924A
